C1c-C5a:*-*:C1a+C1b+O1a-C1a+C1b+O5a
KEGG reaction class RC00117 (atom-type changes at the reaction centre, the different atoms and the matched atoms)

## Substrate-product pairs
- Methyl nogalonate / Dihydro-NAME
- 2-Oxopropyl-CoM / (S)-2-Hydroxypropyl-CoM
- Acetoacetate / (S)-3-Hydroxybutanoate
- Acetoacetyl-CoA / (R)-3-Hydroxybutanoyl-CoA
- Propane-1,2-diol / Hydroxyacetone
- (3R)-6-Hydroxy-3-isopropenyl-heptanoate / (3R)-3-Isopropenyl-6-oxoheptanoate
- (3R)-3-Hydroxybutanoyl-[acyl-carrier protein] / Acetoacetyl-[acp]
- (1'S,5'S)-5'-Hydroxyaverantin / 5'-Oxoaverantin
- (1'S,5'R)-5'-Hydroxyaverantin / 5'-Oxoaverantin
- Aminoacetone / (R)-1-Aminopropan-2-ol
- (R)-2-Hydroxypropyl-CoM / 2-Oxopropyl-CoM
- Acetoacetyl-CoA / (S)-3-Hydroxybutanoyl-CoA
- Sulcatone / Sulcatol
- Acetoacetate / (R)-3-Hydroxybutanoate
- Hydroxyacetone phosphate / Propane-1,2-diol 1-phosphate
- (3S)-6-Hydroxy-3-isopropenyl-heptanoate / (3S)-3-Isopropenyl-6-oxoheptanoate
- Acetoacetyl-CoA / 3-Hydroxybutanoyl-CoA
- 4-Hydroxyvalproic acid / 2-n-Propyl-4-oxopentanoic acid

## Reactions
- Methyl nogalonate <=> Dihydro-NAME (R06678)
- (S)-2-Hydroxypropyl-CoM + NAD+ <=> 2-Oxopropyl-CoM + NADH + H+ (R05690)
- (S)-3-Hydroxybutanoate + 2-Oxoglutarate <=> Acetoacetate + (R)-2-Hydroxyglutarate (R03225)
- (R)-3-Hydroxybutanoyl-CoA + NADP+ <=> Acetoacetyl-CoA + NADPH + H+ (R01977)
- Propane-1,2-diol + NAD+ <=> Hydroxyacetone + NADH + H+ (R10717)
- (3R)-6-Hydroxy-3-isopropenyl-heptanoate <=> (3R)-3-Isopropenyl-6-oxoheptanoate (R06394)
- (3R)-3-Hydroxybutanoyl-[acyl-carrier protein] + NADP+ <=> Acetoacetyl-[acp] + NADPH + H+ (R04533)
- (1'S,5'S)-5'-Hydroxyaverantin + NAD+ <=> 5'-Oxoaverantin + NADH + H+ (R10310)
- (1'S,5'R)-5'-Hydroxyaverantin + NAD+ <=> 5'-Oxoaverantin + NADH + H+ (R10311)
- (R)-1-Aminopropan-2-ol + NAD+ <=> Aminoacetone + NADH + H+ (R03759)
- (R)-2-Hydroxypropyl-CoM + NAD+ <=> 2-Oxopropyl-CoM + NADH + H+ (R05689)
- (S)-3-Hydroxybutanoyl-CoA + NAD+ <=> Acetoacetyl-CoA + NADH + H+ (R01975)
- Sulcatol + NAD+ <=> Sulcatone + NADH + H+ (R05678)
- (R)-3-Hydroxybutanoate + NAD+ <=> Acetoacetate + NADH + H+ (R01361)
- Propane-1,2-diol 1-phosphate + NAD+ <=> Hydroxyacetone phosphate + NADH + H+ (R04236)
- (3S)-6-Hydroxy-3-isopropenyl-heptanoate <=> (3S)-3-Isopropenyl-6-oxoheptanoate (R06395)
- (S)-3-Hydroxybutanoyl-CoA + NADP+ <=> Acetoacetyl-CoA + NADPH + H+ (R01976)
- 3-Hydroxybutanoyl-CoA + NADP+ <=> Acetoacetyl-CoA + NADPH + H+ (R05576)
- 4-Hydroxyvalproic acid <=> 2-n-Propyl-4-oxopentanoic acid (R08330)

## Pathways
- Fatty acid biosynthesis (rn00061)
- Fatty acid degradation (rn00071)
- Aflatoxin biosynthesis (rn00254)
- Glycine, serine and threonine metabolism (rn00260)
- Lysine degradation (rn00310)
- Benzoate degradation (rn00362)
- Tryptophan metabolism (rn00380)
- Glyoxylate and dicarboxylate metabolism (rn00630)
- Propanoate metabolism (rn00640)
- Butanoate metabolism (rn00650)
- Other carbon fixation pathways (rn00720)
- Limonene degradation (rn00903)
- Drug metabolism - cytochrome P450 (rn00982)
- Biosynthesis of type II polyketide products (rn01057)
- Metabolic pathways (rn01100)
- Biosynthesis of secondary metabolites (rn01110)
- Microbial metabolism in diverse environments (rn01120)
- Carbon metabolism (rn01200)
- Fatty acid metabolism (rn01212)
- Degradation of aromatic compounds (rn01220)

## Orthologs
- glycerol dehydrogenase [EC:1.1.1.6] (K00005)
- 3-hydroxybutyrate dehydrogenase [EC:1.1.1.30] (K00019)
- 3-hydroxyacyl-CoA dehydrogenase [EC:1.1.1.35] (K00022)
- acetoacetyl-CoA reductase [EC:1.1.1.36] (K00023)
- 3-oxoacyl-[acyl-carrier protein] reductase [EC:1.1.1.100] (K00059)
- 3-hydroxybutyryl-CoA dehydrogenase [EC:1.1.1.157] (K00074)
- fatty acid synthase, animal type [EC:2.3.1.85] (K00665)
- fatty acid synthase subunit alpha, fungi type [EC:2.3.1.86] (K00667)
- 3-hydroxyacyl-CoA dehydrogenase / enoyl-CoA hydratase / 3-hydroxybutyryl-CoA epimerase [EC:1.1.1.35 4.2.1.17 5.1.2.3] (K01782)
- 3-hydroxyacyl-CoA dehydrogenase / enoyl-CoA hydratase / 3-hydroxybutyryl-CoA epimerase / enoyl-CoA isomerase [EC:1.1.1.35 4.2.1.17 5.1.2.3 5.3.3.8] (K01825)
- enoyl-CoA hydratase / 3-hydroxyacyl-CoA dehydrogenase / 3,2-trans-enoyl-CoA isomerase [EC:4.2.1.17 1.1.1.35 5.3.3.8] (K07514)
- 3-hydroxyacyl-CoA dehydrogenase [EC:1.1.1.35] (K07516)
- enoyl-CoA hydratase/3-hydroxyacyl-CoA dehydrogenase [EC:4.2.1.17 1.1.1.35 1.1.1.211] (K10527)
- fatty acid synthase, bacteria type [EC:2.3.1.-] (K11533)
- carbonyl reductase 4 / 3-oxoacyl-[acyl-carrier protein] reductase beta subunit [EC:1.1.1.-] (K11539)
- enoyl-CoA hydratase / 3-hydroxyacyl-CoA dehydrogenase [EC:4.2.1.17 1.1.1.35] (K15016)
- 5'-hydroxyaverantin dehydrogenase [EC:1.1.1.352] (K17652)
